MNXR177484: RXN-9497.c

Reaction: CO2 + 2 NADP(+) + methanol + aflatoxin B1 + H2O = 2 H(+) + 8-O-methylsterigmatocystin + 2 O2 + 2 NADPH
Mass and charge balanced.
Compounds:
- CO2 (MNXM13; chebi:16526), CO2, charge 0, SMILES O=C=O
- NADP(+) (MNXM5; chebi:58349), C21H25N7O17P3, charge -3, SMILES NC(=O)C1=CC=C[N+]([C@@H]2O[C@H](COP(=O)([O-])OP(=O)([O-])OC[C@H]3O[C@@H](N4C=NC5=C4N=CN=C5N)[C@H](OP(=O)([O-])[O-])[C@@H]3O)[C@@H](O)[C@H]2O)=C1
- methanol (MNXM729799; chebi:17790), CH4O, charge 0, SMILES [H]OC([H])([H])[H]
- aflatoxin B1 (MNXM735258; chebi:2504), C17H12O6, charge 0, SMILES COC1=C2C3=C(C(=O)CC3)C(=O)OC2=C2C(=C1)O[C@H]1OC=C[C@@H]21
- H2O (WATER; mnx:WATER), H2O, charge 0, SMILES [H]O[H]
- H(+) (MNXM1; mnx:PROTON), H, charge 1, SMILES [H+]
- 8-O-methylsterigmatocystin (MNXM3522; chebi:18171), C19H14O6, charge 0, SMILES COC1=C2C(=O)C3=C(OC)C=C4O[C@H]5OC=C[C@H]5C4=C3OC2=CC=C1
- O2 (MNXM735438; chebi:15379), O2, charge 0, SMILES O=O
- NADPH (MNXM738702; chebi:57783), C21H26N7O17P3, charge -4, SMILES NC(=O)C1=CN([C@@H]2O[C@H](COP(=O)([O-])OP(=O)([O-])OC[C@H]3O[C@@H](N4C=NC5=C4N=CN=C5N)[C@H](OP(=O)([O-])[O-])[C@@H]3O)[C@@H](O)[C@H]2O)C=CC1
EC numbers: 1.14.13.175 (Transferred entry: 1.14.14.117)

The same reaction in each source database:
- ModelSEED rxn25625 (RXN-9497.c; 8-O-methylsterigmatocystin,NADPH:O2 oxidoreductase (aflatoxin-B forming)): 2 NADPH + 2 O2 + 2 H+ + O-Methylsterigmatocystin = H2O + 2 NADP + CO2 + Methanol + Aflatoxin B1
- ModelSEED rxn25626 (RXN-9497.v; 8-O-methylsterigmatocystin,NADPH:O2 oxidoreductase (aflatoxin-B forming)): 2 NADPH + 2 O2 + 2 H+ + O-Methylsterigmatocystin = H2O + 2 NADP + CO2 + Methanol + Aflatoxin B1
